Pyrimidine catabolism in Methanosarcina acetivorans C2A
Subsystem of OptFlux repository model iVS941, a genome-scale metabolic model of Methanosarcina acetivorans C2A. It holds 2 reactions and 9 genes.
The model file names no subsystems; reactions are grouped by the subsystem or pathway that their identifiers have in BiGG, VMH, KEGG or MetaCyc, so a group may be only a fragment of its pathway.

- 5 6 dihydrouracil + H2O -> N Carbamoyl beta alanine + H in the cytosol. dihydropyrimidinase 5 6 dihydrouracil (EC 3.5.2.2), encoded by MA_RS04470 [MA0858] or MA_RS15155 [MA2889] or MA_RS18285 [MA3497] or MA_RS18290 [MA3498] or MA_RS21940 [MA4203] or MA_RS22975 [MA4395] or MA_RS22980 [MA4396] or MA_RS23785 [MA4562] or MA_RS23790 [MA4563].
- 5 6 Dihydrothymine + H2O -> 3 Ureidoisobutyrate + H in the cytosol. dihydropyrimidinase dihydrothymine (EC 3.5.2.2), encoded by MA_RS04470 [MA0858] or MA_RS15155 [MA2889] or MA_RS18285 [MA3497] or MA_RS18290 [MA3498] or MA_RS21940 [MA4203] or MA_RS22975 [MA4395] or MA_RS22980 [MA4396] or MA_RS23785 [MA4562] or MA_RS23790 [MA4563].